Cyanin (cpd05546) in ModelSEED biochemistry

formula C27H30O16, charge 0, mass 609.0; SMILES [O-]c1cc(O[C@@H]2O[C@H](CO)[C@@H](O)[C@H](O)[C@H]2O)c2cc(O[C@@H]3O[C@H](CO)[C@@H](O)[C@H](O)[C@H]3O)c(-c3ccc(O)c(O)c3)[o+]c2c1; InChIKey RDFLLVCQYHQOBU-ZOTFFYTFSA-N

Synonyms: Cyanidin 3,5-O-diglucoside; Cyanidin 3,5-di-O-beta-D-glucoside; Cyanidin 3,5-di-O-glucoside

KEGG C08639

Formed in:
- Cyanidin 3-O-glucoside => Cyanin (rxn04401, EC 2.4.1.-)
- UDP-glucose + Cyanidin 3-O-glucoside => UDP + H+ + Cyanin (rxn07113, EC 2.4.1.-, 2.4.1.298)
- Cyanidin 5-O-glucoside => Cyanin (rxn07699, EC 2.4.1.-)
- 1-O-Sinapoyl-beta-D-glucose + Cyanidin 3-O-glucoside => H+ + Sinapate + Cyanin (rxn40110, EC 2.4.1.299)
Consumed in:
- Cyanin <=> Shisonin (rxn04400, EC 2.3.1.-)
- 4-Coumaroyl-CoA + Cyanin <=> CoA + Shisonin (rxn07112, EC 2.3.1.-)
- 4-Coumaroyl-CoA + Cyanin <=> CoA + Cyanidin 3-O-beta-D-glucoside 5-O-(6-coumaroyl-beta-D-glucoside) (rxn07672, EC 2.3.1.153)
- Caffeoyl-CoA + Cyanin <=> CoA + Cyanidin 3-glucoside 5-caffeoylglucoside (rxn07721, EC 2.3.1.153)